moxestrol
Gallus gallus, Comparative Toxicogenomics Database, MeSH C011310

Moxestrol results in increased expression of mRNA:
- VTG2 (PMID 14551996)

Interactions in context:
- Methoxychlor inhibits the reaction [moxestrol results in increased expression of VTG2 mRNA] (PMID 14551996)
- o,p'-DDT inhibits the reaction [moxestrol results in increased expression of VTG2 mRNA] (PMID 14551996)
- Tamoxifen inhibits the reaction [moxestrol results in increased expression of VTG2 mRNA] (PMID 14551996)
